GDP-mannose biosynthesis (PWY-5659)

Organism: Pseudomonas aeruginosa PAO1
Source: PAMDB

Proteins
Glucose-6-phosphate isomerase (pgi, PA4732); phosphomannose isomerase/GDP-mannose WbpW (wbpW, PA5452); phosphomannomutase AlgC (algC, PA5322); Mannose-1-phosphate guanylyltransferase (manC, PA3551)

Metabolites
Hydrogen ion; GTP; diphosphate; GDP-α-D-mannose; β-D-glucose 6-phosphate; α-D-mannose 6-phosphate; β-D-fructofuranose 6-phosphate; α-D-mannose 1-phosphate

Reactions of these enzymes among the pathway's metabolites
1. α-D-mannose 1-phosphate <= α-D-mannose 6-phosphate; enzyme: phosphomannomutase AlgC (algC)